Reaction: iota-neocarrahexaose sulfate + iota-neocarratetraose sulfate = iota-Carrageenan + H2O
Not balanced or not checked.
Compounds:
- iota-neocarrahexaose sulfate (MNXM732742; metacycM:CPD-13448), C36H50O46S6, charge -6, SMILES O=S(=O)([O-])O[C@@H]1[C@H](O[C@H]2O[C@@H]3CO[C@@H]([C@H]3O[C@@H]3O[C@H](CO)[C@H](OS(=O)(=O)[O-])[C@H](O[C@H]4O[C@@H]5CO[C@@H]([C@H]5O)[C@H]4OS(=O)(=O)[O-])[C@H]3O)[C@H]2OS(=O)(=O)[O-])[C@@H](O)[C@H](O[C@@H]2[C@@H]3OC[C@H]2O[C@H](O[C@H]2[C@@H](OS(=O)(=O)[O-])[C@@H](CO)OC(O)[C@@H]2O)[C@@H]3OS(=O)(=O)[O-])O[C@@H]1CO
- iota-neocarratetraose sulfate (MNXM732744; metacycM:CPD-13447), C24H34O31S4, charge -4, SMILES O=S(=O)([O-])O[C@@H]1[C@H](O[C@H]2O[C@@H]3CO[C@@H]([C@H]3O)[C@H]2OS(=O)(=O)[O-])[C@@H](O)[C@H](O[C@@H]2[C@@H]3OC[C@H]2O[C@H](O[C@H]2[C@@H](OS(=O)(=O)[O-])[C@@H](CO)OC(O)[C@@H]2O)[C@@H]3OS(=O)(=O)[O-])O[C@@H]1CO
- iota-Carrageenan (MNXM738403; seedM:cpd28500), C24H32O31S4*2, charge -4, SMILES [*]O[C@H]1O[C@@H]2CO[C@@H]([C@H]2O[C@@H]2O[C@H](CO)[C@H](OS(=O)(=O)[O-])[C@H](O[C@H]3O[C@@H]4CO[C@@H]([C@H]4O[C@@H]4O[C@H](CO)[C@H](OS(=O)(=O)[O-])[C@H](O[*])[C@H]4O)[C@H]3OS(=O)(=O)[O-])[C@H]2O)[C@H]1OS(=O)(=O)[O-]
- H2O (WATER; mnx:WATER), H2O, charge 0, SMILES [H]O[H]

The same reaction in each source database:
- ModelSEED: H2O + iota-Carrageenan = iota-neocarratetraose sulfate + iota-neocarrahexaose sulfate

Names: iota-carrageenan 4-beta-D-glycanohydrolase (configuration-inverting); 3.2.1.157-RXN.c; iota-carrageenase
EC numbers: 3.2.1.157 (iota-carrageenase)
Source identifiers: ModelSEED rxn17935
MetaNetX MNXR174340
